Red blood cells
Organism: Homo sapiens
Source: UniProt tissue, tissue

Members (15):
- AMBP, BPGM, FH, HBA2, HBB, HBD, HBE1, HBG1, HBG2, MFHAS1, PNP, RAP2B, SLC9B2, VPS13A, XPO7